lysine dehydrogenase
Rhea reaction RHEA:18505

Enzyme classification: EC 1.4.1.15, lysine dehydrogenase
Equation: L-lysine + NAD(+) = Delta(1)-piperideine-2-carboxylate + NH4(+) + NADH + H(+)
Left side:
- L-lysine [L-lysinium(1+)]: CHEBI:32551; formula C6H15N2O2, charge 1; SMILES [NH3+]CCCC[C@H]([NH3+])C(=O)[O-]
- NAD(+) [NAD(1−)]: CHEBI:57540; formula C21H26N7O14P2, charge -1; SMILES NC(=O)c1ccc[n+]([C@@H]2O[C@H](COP(=O)([O-])OP(=O)([O-])OC[C@H]3O[C@@H](n4cnc5c(N)ncnc54)[C@H](O)[C@@H]3O)[C@@H](O)[C@H]2O)c1
Right side:
- Delta(1)-piperideine-2-carboxylate [1-piperideine-2-carboxylic acid zwitterion]: CHEBI:77631; formula C6H9NO2, charge 0; SMILES O=C([O-])C1=[NH+]CCCC1
- NH4(+) [ammonium]: CHEBI:28938; formula H4N, charge 1; SMILES [NH4+]
- NADH [NADH(2−)]: CHEBI:57945; formula C21H27N7O14P2, charge -2; SMILES NC(=O)C1=CN([C@@H]2O[C@H](COP(=O)([O-])OP(=O)([O-])OC[C@H]3O[C@@H](n4cnc5c(N)ncnc54)[C@H](O)[C@@H]3O)[C@@H](O)[C@H]2O)C=CC1
- H(+) [hydron]: CHEBI:15378; formula H, charge 1; SMILES [H+]
Reaction SMILES (left to right): [NH3+]CCCC[C@H]([NH3+])C(=O)[O-].NC(=O)C1=CC=C[N+]([C@@H]2O[C@H](COP(=O)([O-])OP(=O)([O-])OC[C@H]3O[C@@H](N4C=NC5=C4N=CN=C5N)[C@H](O)[C@@H]3O)[C@@H](O)[C@H]2O)=C1>>O=C([O-])C1=[NH+]CCCC1.[H][N+]([H])([H])[H].NC(=O)C1=CN([C@@H]2O[C@H](COP(=O)([O-])OP(=O)([O-])OC[C@H]3O[C@@H](N4C=NC5=C4N=CN=C5N)[C@H](O)[C@@H]3O)[C@@H](O)[C@H]2O)C=CC1.[H+]
Status: approved, chemically balanced.
Gene Ontology function: GO:0050069 L-lysine dehydrogenase (NAD+) activity
Cross-references: MetaCyc LYSINE-DEHYDROGENASE-RXN; MetaCyc LYSINE-DEHYDROGENASE-RXN; KEGG R00445
Comment: Oxidative deamination of the alpha-amino group of L-lysine.

Literature: PMID:4291003
